Organism: Psychromonadaceae/Aeromonadales
Source: RegPrecise 3
Regulator type: Transcription factor
Regulation mode: repressor
Genomes: Aeromonas hydrophila subsp. hydrophila ATCC 7966 (3 genes); Aeromonas salmonicida subsp. salmonicida A449 (3 genes); Tolumonas auensis DSM 9187 (4 genes)
Most common sites: TCGTGTGATATTATCTACCAA, TTGGTAGATAATATCACACGA, TTGGTATCTTAAAGGAACCAA, TTGGTTCCTTTAAGATACCAA

Regulated gene orthologs, most conserved first:
- nrtR (Nudix-related transcriptional regulator NrtR): 3 of 3 genomes (AHA_4210, ASA_0115, Tola_0584)
- pncB (Nicotinate phosphoribosyltransferase (EC 2.4.2.11)): 3 of 3 genomes (AHA_4212, ASA_0113, Tola_0586)
- pncA (Nicotinamidase (EC 3.5.1.19)): 2 of 3 genomes (AHA_4211, ASA_0114)
- nadE (NAD+ synthetase): 1 of 3 genomes (Tola_0587)
- nadD (Nicotinate-nucleotide adenylyltransferase (EC 2.7.7.18) ## bacterial NadD family): 1 of 3 genomes (Tola_0585)

Regulog: NrtR - Psychromonadaceae/Aeromonadales
Biological process: NAD biosynthesis
Effector: Adenosine diphosphate ribose
Regulator family: NrtR
